Generalized biosynthetic pathway to produce cyclized terpene cores
Advances in the microbial biosynthesis of therapeutic terpenoids. Peter H. Winegar, et al. Curr Opin Biotechnol. 2025 Dec;96(NA). PMC12680092, F1

Generalized biosynthetic pathway to produce cyclized terpene cores. Enzymes, co-substrates, and cofactors are not included in the biosynthetic pathway. Sugars and salts are converted by networks of biosynthetic transformations into acetyl-CoA, pyruvate, and G3P. These products are then converted by biosynthetic transformations into terpenes. Isoprene building blocks within terpenes are highlighted with different colors (i.e. blue, red, teal, orange, and gray).[3–5] Acetyl-CoA, acetyl coenzyme A; G3P, glyceraldehyde 3-phosphate; MVA, mevalonate; MEP, methylerythritol phosphate; IPP, isopentenyl pyrophosphate; DMAPP, dimethylallyl pyrophosphate; GPP, geranyl pyrophosphate; FPP, farnesyl pyrophosphate; GGPP, geranylgeranyl pyrophosphate; and GFPP, geranylfarnesyl pyrophosphate
